MNXR107380: progesterone,hydrogen-donor:oxygen oxidoreductase (11alpha-hydroxylating)

Reaction: Reduced acceptor + progesterone + O2 = 11a-Hydroxyprogesterone + Acceptor + H2O
Not balanced or not checked.
Compounds:
- Reduced acceptor (MNXM1102419; keggC:C00030)
- progesterone (MNXM730474; chebi:17026), C21H30O2, charge 0, SMILES CC(=O)[C@H]1CC[C@H]2[C@@H]3CCC4=CC(=O)CC[C@]4(C)[C@H]3CC[C@]12C
- O2 (MNXM735438; chebi:15379), O2, charge 0, SMILES O=O
- 11a-Hydroxyprogesterone (MNXM737251; chebi:190408), C21H30O3, charge 0, SMILES CC(=O)C1CC[C@H]2[C@@H]3CCC4=CC(=O)CC[C@]4(C)[C@H]3[C@H](O)C[C@]12C
- Acceptor (MNXM8975; keggC:C00028)
- H2O (WATER; mnx:WATER), H2O, charge 0, SMILES [H]O[H]
EC numbers: 1.14.99.14 (Transferred entry: 1.14.14.197)

The same reaction in each source database:
- KEGG R02214 (progesterone,hydrogen-donor:oxygen oxidoreductase (11alpha-hydroxylating)): Progesterone + Reduced acceptor + Oxygen <=> 11alpha-Hydroxyprogesterone + Acceptor + H2O
